# MEGF10
Organism: Homo sapiens
Protein name: Multiple epidermal growth factor-like domains protein 10

Receptors in cell-cell communication lists:
ABCA1 (Phospholipid-transporting ATPase ABCA1): listed by CellTalkDB, LIANA consensus, NicheNet v2; PMID 17205124